L-arabinose degradation via L-ribulose in Salmonella typhi

Class: Carbohydrate degradation

Sub-pathway: D-xylulose 5-phosphate from L-arabinose (bacterial route)
Step 1 of 3: L-arabinose isomerase, gene araA (STY0119), UniProt P58539, EC 5.3.1.4
  beta-L-arabinopyranose = L-ribulose [RHEA:14821]
  Cofactors: Mn(2+)
  Function: Catalyzes the conversion of L-arabinose to L-ribulose.
  Evidence for the pathway: by sequence model
Step 2 of 3: Ribulokinase, gene araB (STY0120), UniProt P58542, EC 2.7.1.16
  D-ribulose + ATP = D-ribulose 5-phosphate + ADP + H(+) [RHEA:17601]
  L-ribulose + ATP = L-ribulose 5-phosphate + ADP + H(+) [RHEA:22072]
  Evidence for the pathway: by sequence model
